jasmonoyl-L-isoleucine inactivation

Organisms with evidence: Nicotiana attenuata, Arabidopsis thaliana
Source: PlantCyc 17.0

Steps:
1. (+)-7-epi-jasmonoyl-L-isoleucine + a reduced [NADPH-hemoprotein reductase] + dioxygen => (+)-7-epi-12-hydroxyjasmonoyl-L-isoleucine + an oxidized [NADPH-hemoprotein reductase] + H2O (EC 1.14.14.48; RXN-12421)
   enzyme: jasmonoyl-isoleucine-12-hydroxylase [Arabidopsis thaliana], encoded by CYP94B3 (AT3G48520); evidence: PMID 21516464. Note: CYP94B3 is a jasmonoyl-isoleucine-12-hydroxylase that catalyzes the formation of 12-hydroxyjasmonoyl-isoleucine (12-OH-JA-Ile) from jasmonoyl-isoleucine (JA-Ile). The enzymatic activity of this protein has been demonstrated by heterologous expression in yeast microsomes. Furthermore, a cyp94b3-1 Arabidopsis mutant accumulates elevated levels of JA-Ile and reduced levels of 12-OH-JA-Ile. By reducing the levels of this the biologically active phytohormone, CYP94B3 attenuates the jasmonic acid signaling cascade. Notably, CYP94B3 transcript levels rise in response to wounding suggesting that CYP94B3 might be part of a negative feedback control pathway. In accordance with this model, plants over-expressing CYP94B3 have several phenotypes indicative of reduced jasmonic acid levels, such as reduced pollen viability, aberrant flower and silique development, and increased susceptibility to a generalist insect (Spodoptera exigua). However, 12-OH-JA-Ile can still promote some binding of COI1 to JAZ repressor proteins, which should activate the JA signaling cascade. These findings indicate that 12-OH-JA-Ile may play a complex role in mediating jasmonate-releated responses.
   enzyme: jasmonoyl-L-amino acid 12-hydroxylase [Arabidopsis thaliana], encoded by CYP94B1 (AT5G63450.1); evidence: PMID 25210037. Note: Three independent reports described the activity of the cytochrome P450 CYP94B3 as jasmonoyl-isoleucine 12-hydroxylase [PMID 21576464, 21849397, 22215670]. In 2014 it has been shown that a second cytochrome P450, encoded by the CYP94B1 gene, catalyzes the same activity. The deduced amino acid sequences of the two genes are 77% identical, and the wound-inducible expression pattern of the two genes is similar. To test the function of this enzyme, the CYP94B1 gene was cloned and expressed in yeast, and the capacity of microsomal fractions to hydroxylate JA-Ile was tested. The recombinant enzyme converted (+)-7-epi-jasmonoyl-L-isoleucine (JA-Ile) to (+)-7-epi-12-hydroxyjasmonoyl-L-isoleucine (12OH-JA-Ile), and to a lesser extent, further to (+)-7-epi-12-hydroxy-12-oxojasmonoyl-L-isoleucine (12COOH-JA-Ile). In addition, the level of 12OH-JA-Ile in a CYP94B1/CYP94B3 double mutant was reduced to ~3% of WT levels. 12OH-JA-Ile is less effective than JA-Ile in promoting COI1-JAZ interaction, although it still maintains some activity as a receptor ligand. 12COOH-JA-Ile, on the other hand, is completely inactive in promoting COI1-JAZ interaction.
2. (+)-7-epi-12-hydroxyjasmonoyl-L-isoleucine + H2O => cis-tuberonic acid + L-isoleucine (EC 3.5.1.127; RXN-18481)
   enzyme: 12-hydroxyjasmonoyl-L-isoleucine hydrolase [Arabidopsis thaliana], encoded by AT1G44350; evidence: PMID 11923288, 24052260. Note: Arabidopsis thaliana contains seven genes encoding members of the IAA-amino acid hydrolase family (ILL1, ILL2, ILL3, ILL4, ILL5, ILL6, and ILR1). A few have been shown, genetically and/or biochemically, to be physiologically relevant to IAA conjugate hydrolysis. After a homologue of ILL4 from Nicotiana attenuata (named J1H) was shown to catalyze the hydrolysis of both indole-3-acetyl-L-alanine and (+)-7-epi-jasmonoyl-L-isoleucine, the activity of ILL4 and the related ILL6 against jasmonoyl-animo acid conjugates was tested. The gene was cloned (without its N-terminal signal peptide) with a His tag and expressed in Escherichia coli, and the recombinant protein was purified. As with the Nicotiana attenuata enzyme, ILL6 was shown to efficiently hydrolyze both indole-3-acetyl-L-alanine and (+)-7-epi-jasmonoyl-L-isoleucine (although less efficiently than ILL4). In addition, the enzyme was shown to hydrolyze the hydroxylated derivative, (+)-7-epi-12-hydroxyjasmonoyl-L-isoleucine, producing cis-tuberonic acid.
   enzyme: 12-hydroxyjasmonoyl-L-isoleucine hydrolase [Arabidopsis thaliana], encoded by ILL4 (At1g51760); located in endoplasmic reticulum; evidence: PMID 11923288, 9342878, 10072397, 24052260. Note: Arabidopsis thaliana contains seven genes encoding members of the IAA-amino acid hydrolase family (ILL1, ILL2, ILL3, ILL4, ILL5, AT1G44350, and ilr1). A few have been shown, genetically and/or biochemically, to be physiologically relevant to IAA conjugate hydrolysis. The ILL4 gene (also known IAR3) is expressed most strongly in roots, stems, and flowers. It was initially described as a wound- and jasmonate-induced gene, and named Jasmonate Responsive 3 (JR3). In vitro assay of purified GST-fusion protein indicated it specifically hydrolyzes (indol-3-yl)acetyl-L-alanine. After a homologue of ILL4 from Nicotiana attenuata (named J1H) was shown to catalyze the hydrolysis of both (indol-3-yl)acetyl-L-alanine and (+)-7-epi-jasmonoyl-L-isoleucine, the activity of ILL4 against jasmonoyl-animo acid conjugates has been tested. The gene was cloned (without its N-terminal signal peptide) with a His tag and expressed in Escherichia coli, and the recombinant protein was purified. As with the Nicotiana attenuata enzyme, ILL4 was shown to efficiently hydrolyze (+)-7-epi-jasmonoyl-L-isoleucine. In addition, the enzyme was shown to hydrolyze the hydroxylated derivative, (+)-7-epi-12-hydroxyjasmonoyl-L-isoleucine, producing cis-tuberonic acid.
   enzyme: jasmonoyl-L-isoleucine hydrolase [Nicotiana attenuata], encoded by J1H; evidence: PMID 22860609. Note: The J1H gene of Nicotiana attenuata is a close homologue of ILL4 gene of Arabidopsis thaliana Arabidopsis (also known as IAR3), which at the time was known only as a EC 3.5.1.M7, indole-3-acetyl-L-amino acid hydrolase. Considering the common origin of jasmonate- and IAA-conjugating GH3 class enzymes, the authors decided to look at the potential activity of the IAA-hydrolyzing enzymes against JA-amino acid conjugates. The J1H gene of Nicotiana attenuata was cloned (without its N-terminal target peptide) as a GST fusion protein and expressed in Escherichia coli, and the recombinant prtoein was purified. The purified protein was able to hydrolyze both indole-3-acetyl-L-alanine and (+)-7-epi-jasmonoyl-L-isoleucine. Even when the two substrates were supplied as a mixture, the enzyme cleaved both. The recombinant enzyme also hydrolyzed JA-Val, JA-Met and JA-Glu, but not indole-3-acetyl-L-aspartate, a known auxin conjugate When the gene was silenced by RNA interference, JA-Ile levels increased dramatically after simulated herbivory.
3. 3'-phosphoadenylyl-sulfate + cis-tuberonic acid => adenosine 3',5'-bisphosphate + cis-12-sulfojasmonate + H+ (EC 2.8.2.39; RXN-10451)
   enzyme: 12-hydroxyjasmonate sulfotransferase [Arabidopsis thaliana], encoded by AT5G07010; evidence: PMID 12637544, 17995915. Note: ST2A is a a sulfotransferase that specifically acts on 11- and 12-hydroxyjasmonic acid. In vitro, the enzyme binds 12-OHJA more tightly than 11-OHJA, and it has Vmax of 37.5 pkatal/mg of protein for 12-OHJA. JA does not appear to competitively inhibit this enzyme during in vitro assays. The specific stereochemical preferences of this enzyme, e.g. for cis-12-hydroxyjasmonate vs. trans-12-hydroxyjasmonate have not been tested in vitro or in vivo. Although 11-hydroxyjasmonate sulfate has not yet been detected as an endogenous jasmonate in Arabidopsis thaliana, the substrate, an 11-hydroxyjasmonate, has been identified as a naturally occurring compound in this species. The biological relevance of the hydroxyjasmonate sulfates has not been determined, and the activity of of these compounds may differ between plant species. Experiments in tomato suggest that this class of compounds is inactive because, unlike methyl JA, 12-hydroxyjasmonate sulfate does not inhibit germination or root elongation in tomato seedlings. Analyses of ST2A transcript levels in Arabidopsis thaliana indicate that this enzyme may participate in a feedforward loop that promotes hydroxyjasmonate production. 12-OPDA, JA, methyl JA and JA-isoleucine all increase ST2A transcript levels, as does the pathway precursor, 12-hydroxyjasmonate sulfate.
4. UDP-α-D-glucose + cis-tuberonic acid => cis-tuberonic acid glucoside + UDP + H+ (EC 2.4.1; RXN-18482)
   no enzyme is linked to this step in the database
   follows step 2
5. (+)-7-epi-12-hydroxyjasmonoyl-L-isoleucine + a reduced [NADPH-hemoprotein reductase] + dioxygen => (+)-7-epi-12-oxojasmonoyl-L-isoleucine + an oxidized [NADPH-hemoprotein reductase] + H2O (RXN-18479)
   no enzyme is linked to this step in the database
   follows step 1
6. (+)-7-epi-12-oxojasmonoyl-L-isoleucine + a reduced [NADPH-hemoprotein reductase] + dioxygen => (+)-7-epi-12-hydroxy-12-oxojasmonoyl-L-isoleucine + H2O + an oxidized [NADPH-hemoprotein reductase] + H+ (RXN-18480)
   no enzyme is linked to this step in the database

Genes (6): CYP94B3, CYP94B1, AT1G44350, ILL4, J1H, AT5G07010

Identifier: PWY-7859
Pathway class: Metabolite Inactivation
Linked pathways: (+)-7-epi-jasmonoyl-L-isoleucine -> jasmonoyl-amino acid conjugates biosynthesis I
Expected taxonomic range: Viridiplantae
References: PMID 27459369, 17995915, 21576464, 25210037, 24467969, 12637544

Summary:
Jasmonates, including the conjugate jasmonoyl-L-isoleucine (JA-ILe), are an important class of compounds, related to jasmonic acid, found in many, if not all, plant species. These compounds may participate in a number of biological processes including resistance to herbivores and some pathogens, senescence, reproductive development, and protection against ozone [PMID 16807821, 17513307, 19025383]. The hormonal action of jasmonate is controlled by the precise balance between its biosynthesis and inactivation. One of the main inactivation pathways is the oxidation of jasmonoyl-L-isoleucine at the C-12 position. Three successive oxidation steps, catalyzed by cytochromes P450 CYP94B3 and CYP94C1, can convert the compound to (+)-7-epi-12-hydroxyjasmonoyl-L-isoleucine (12-OHJA), (+)-7-epi-12-oxojasmonoyl-L-isoleucine and (+)-7-epi-12-hydroxy-12-oxojasmonoyl-L-isoleucine [PMID 22215670, 26164240]. The biological role of 12-OHJA is ambiguous. It has been shown to induce tuber formation in potatoes. It appears not to effect root growth and germination in tomato [PMID 17995915], although it does prompt distinct sets of transcriptional changes in that plant [PMID 17995915]. 12OH-JA-Ile is less effective than JA-Ile in promoting COI1-JAZ interaction, although it still maintains some activity as a receptor ligand [PMID 21576464]. 12COOH-JA-Ile, on the other hand, is completely inactive in promoting COI1-JAZ interaction [PMID 25210037]. A branching point exists at the level of (+)-7-epi-12-hydroxyjasmonoyl-L-isoleucine due to the action of hydrolases encoded by the ILL4 and ILL6 genes, which liberate the isoleucyl group, generating cis-tuberonic acid, which so far appears to be inactive. cis-tuberonic acid is known to be sulfated into a 12-hydroxyjasmonate sulfate (12-OHJA) [PMID 17995915] and glucosylated into cis-tuberonic acid glucoside [PMID 24467969]. No biological activity has been attributed to the sulfated 12-OHJA derivative. Unlike methyl JA, a 12-hydroxyjasmonate sulfate does not inhibit germination or root elongation in tomato seedlings [PMID 17995915]. Its fate is also not clear, but it is not likely to be a hydrolyzable storage form of hydroxyjasmonate because the Arabidopsis genome is not predicted to encode sulfatases [PMID 12637544].
